Organism: Homo sapiens
Category: Metabolite Pathway / Drug Action

Description:
Quinupristin is an antibiotic agent usually used in combination with dalfopristin, to treat Enterococcus faecium bacteremia and skin infections. It inhibits the late phase of protein synthesis by binding to the 50S ribosomal subunit preventing elongation of the forming polypeptide and causing the protein chain to be released prematurely creating a non-functional protein.

Compounds and other labels in the diagram:
Bacterial Ribosome; Elongation; Quinupristin

References:
PMID 11219478, PMID 10651391, PMID 11764864

Pathway: Quinupristin Action Pathway (SMP0126763, PW128367)